TFIIIB-Type 1 and 2 Promoter Selective Complex (TFIIIB-Type 1 and 2 Promoter Selective Complex [nucleoplasm])
Signalling relations curated in SPIKE. Organism: Homo sapiens.
Generated from Reactome TFIIIB_Type_1_and_2_Promoter_Selective_Complex__nucleoplasm_1

- Complex with members: BRF1, BDP1, TBP